Nabiximols (USAN)
KEGG drug D09317
Also called: Sativex (TN)

Properties:
Component: Cannabidiol, Tetrahydrocannabinol

Efficacy:
Pain relief

Classification:
Anatomical Therapeutic Chemical (ATC) classification > N NERVOUS SYSTEM > N02 ANALGESICS > N02B OTHER ANALGESICS AND ANTIPYRETICS > N02BG Other analgesics and antipyretics > N02BG10 Cannabinoids

Comment:
Relief of pain in patients with advanced cancer, who experience inadequate analgesia during optimized chronic opioid therapy
ATC code: N02BG10

Cross-references:
CAS: 56575-23-6
PubChem: 96025997
